Kinetic measurements of one enzymatic reaction
Bacillus subtilis: enzyme, mdxE (O06989), msmX (P94360), mdxF (O06990), mdxG (O06991). Source: Maltose and maltodextrin utilization by Bacillus subtilis (PMID 16707683).
  - forward direction; rate law Michaelis-Menten; pH 7.2, 37 °C; Km(Maltotriose) 2.2e-06 M, Vmax 5.333e-11 mol/s, concentration(Maltotriose) 1e-07 to 5e-05 M
  - forward direction; rate law Michaelis-Menten; pH 7.2, 37 °C; concentration(Maltotriose) 1e-07 to 5e-05 M, Km(Maltotriose) 1.4e-06 M, Vmax 7.833e-11 mol/s
Streptococcus pyogenes: enzyme, Q48Y96. Source: MalE of group A Streptococcus participates in the rapid transport of maltotriose and longer maltodextrins (PMID 17259319).
  - forward direction; rate law Michaelis-Menten; recombinant; 37 °C; concentration(Maltotriose) 1e-08 to 5e-05 M, Km(Maltotriose) 2.1e-06 M, Vmax 2.117e-09 mol/s
  - forward direction

Reaction: Maltotriose <-> Maltotriose (SABIO-RK)